Affected pathways in Duchenne muscular dystrophy
Organism: Homo sapiens. WikiPathways WP5356.
Classified as: inflammatory macrophage; muscular disease pathway; muscular disease; alternatively activated macrophage; Duchenne muscular dystrophy; muscle cell; disease pathway; macrophage; altered calcium/calcium-mediated signaling pathway; mesenchymal stem cell

DMD (Duchenne Muscular Dystrophy) is a genetic disorder that primarily affects muscles in the body, causing progressive muscle weakness and wasting. It is caused by mutations in the DMD gene, which results in a deficiency or absence of the protein dystrophin, leading to muscle degeneration.

DMD is characterized by abnormal calcium levels resulting from dysfunction in the muscle cell membrane. This leads to the uncontrolled opening of the mitochondrial permeability transition pore (mPTP) which inhibits ATP synthesis and thus, drives the cell into apoptosis. This influx activates a cascade of harmful events, including increased production of reactive oxygen species (ROS) and activation of proteases that can damage the cell structure of muscle fibers. 
The lack of the dystrophin protein affects essential components for muscle contraction namely the Disassembled Dystrophin-associated glycoprotein complex (DAPC) which disturbs the normal contraction-relaxation process of the muscle in DMD. Sustained contractions occur due to the high calcium influx causing muscle stiffness and fibrosis, which are known characteristics of DMD. 

Indeed, fibrosis is commonly stimulated in dystrophic muscle cells as a result of the upregulation of several pro-fibrotic transcription factors such as SERPINE1, SCX and GL1. Hence, excessive amounts of collagen and fibronectin are produced, enhancing fibrosis. 

All these events cause chronic inflammation in the muscle cell, attracting pro-inflammatory cytokines, chemokines and other inflammatory mediators. The chronic inflammation in DMD can further perpetuate muscle degeneration, fibrosis, and impaired muscle function.

Acknowledgments: Bria Jackson, Amaia Alvarez van Schie, Otto Rämö, Tuneille Adelaar

How the pathway is wired:
- DMD => Dystrophin deficiency (DMD) (catalysed by DMD (+ mutation))
- Dystrophin deficiency (DMD) -| DTNA:SNTB1:SGCA:SSPN:DMD:DAG1 complex (PMID 12787784)
- Dystrophin deficiency (DMD) stimulates SOCE (SARAF)
- Dystrophin deficiency (DMD) stimulates Membrane tear
- Dystrophin deficiency (DMD) stimulates SLN
- DTNA:SNTB1:SGCA:SSPN:DMD:DAG1 complex binds SOCE (SARAF)
- DTNA:SNTB1:SGCA:SSPN:DMD:DAG1 complex stimulates Ca²⁺ (PMID 11917091)
- SOCE (SARAF) stimulates Ca²⁺
- Ca²⁺ stimulates SERCA1 (ATP2A1)
- SERCA1 (ATP2A1) -> Ca²⁺
- Ca²⁺ stimulates PLA2G2A
- Ca²⁺ stimulates NOX2 (CYBB)
- Ca²⁺ stimulates CAPN3
- Ca²⁺ stimulates (MCU, MCUB)
- Ca²⁺ modifies VDAC1:TOMM20:SIGMAR1 complex
- PLA2G2A stimulates [Digestion of cell membrane] (Digestion of cell membrane)
- [Digestion of cell membrane] stimulates [Inflammatory pathways]
- [Inflammatory pathways] -| [Muscular regeneration]
- [Inflammatory pathways] stimulates [Autophagy]
- [Muscular regeneration] stimulates [Fibrosis]
- [Fibrosis] stimulates Muscle stiffness
- [Autophagy] stimulates DAMPs
- DAMPs stimulates cell
- cell stimulates IL10
- cell stimulates TGFB1
- TGFB1 stimulates (IL1A, IL6, TNF)
- TGFB1 -| NOS2
- (IL1A, IL6, TNF) stimulates NOS2
- NOS2 binds L-Arginine
- L-Arginine => NO
- NO stimulates [Oxidative stress]
- [Oxidative stress] stimulates [Necrosis]
- [Oxidative stress] stimulates [Inflammatory pathways]
- [Inflammatory pathways] stimulates [Fibrosis]
- [Inflammatory pathways] stimulates Fibro-adipogenic progenitors
- Fibro-adipogenic progenitors stimulates [Fibroblast differentiation]
- [Fibroblast differentiation] stimulates [Fibrosis]
- cell stimulates (IL1A, IL6, TNF)
- NOX2 (CYBB) stimulates [Apoptosis]
- [Apoptosis] stimulates Loss of mitochondria
- [Apoptosis] stimulates DAMPs
- Loss of mitochondria -| ATP
- ATP stimulates [Necrosis]
- [Necrosis] stimulates [Inflammatory pathways]
- CAPN3 stimulates [Proteasome degradation]
- (MCU, MCUB) stimulates [Ca²⁺]mito [mitochondria]
- [Ca²⁺]mito [mitochondria] stimulates CASP9 [mitochondria]
- [Ca²⁺]mito [mitochondria] -| [Unfolded protein response]
- [Ca²⁺]mito [mitochondria] stimulates PPIF:VDAC1:ADT2 (SLC25A5) complex
- CASP9 [mitochondria] stimulates [Apoptosis]
- [Unfolded protein response] stimulates [Apoptosis]
- PPIF:VDAC1:ADT2 (SLC25A5) complex -| ATP
- PPIF:VDAC1:ADT2 (SLC25A5) complex => ROS
- ROS stimulates [Oxidative stress]
- ROS stimulates Lactate
- [Oxidative stress] stimulates NFkB (NFKB1)
- NFkB (NFKB1) stimulates [Inflammatory pathway]
- [Inflammatory pathway] stimulates (Proteoglycans (PRG3), Glycoproteins (GP2))
- [Inflammatory pathway] stimulates [Inflammatory response]
- (Proteoglycans (PRG3), Glycoproteins (GP2)) stimulates [Fibrosis]
- Lactate stimulates ROS (PMID 31506428)
- VDAC1:TOMM20:SIGMAR1 complex stimulates [Ca²⁺]mito [mitochondria]
- VDAC1:TOMM20:SIGMAR1 complex stimulates ROS [mitochondria]
- VDAC1:TOMM20:SIGMAR1 complex -| GRP75 (HSPA9) [mitochondria]
- ROS [mitochondria] stimulates PPIF:VDAC1:ADT2 (SLC25A5) complex
- GRP75 (HSPA9) [mitochondria] stimulates PPIF:VDAC1:ADT2 (SLC25A5) complex
- Ca²⁺ modifies TNNI1
- TNNI1 stimulates [Muscle contraction]
- [Muscle contraction] stimulates Sustained muscle contraction
- Sustained muscle contraction stimulates [Necrosis]
- Sustained muscle contraction stimulates Muscle stiffness
- Sustained muscle contraction stimulates [Inflammatory pathways]
- Membrane tear => Loss of membrane integrity
- Membrane tear stimulates Ca²⁺
- Loss of membrane integrity -| [mTOR]
- [mTOR] stimulates [Muscular regeneration]
- SLN -| SERCA1 (ATP2A1)
- Ca²⁺ stimulates PLA2G4A
- Ca²⁺ stimulates CAPN3 (PMID 27621596, 26088163, 33897454)
- PLA2G4A catalyses ROS
- PLA2G4A stimulates [Phospholipid membrane digestion]
- ROS stimulates [Autophagy]
- [Phospholipid membrane digestion] stimulates Prostaglandins
- [Phospholipid membrane digestion] stimulates Leukotrienes
- [Phospholipid membrane digestion] stimulates Platelet-activating factor
- Prostaglandins stimulates [Inflammatory pathways]
- Leukotrienes stimulates [Inflammatory pathways]
- Platelet-activating factor stimulates [Inflammatory pathways]
- CAPN3 stimulates [SOCE]
- CAPN3 -| NFKBIA (PMID 27621596)
- NFKBIA -| NFkB (NFKB1) (PMID 27621596)
- NFkB (NFKB1) stimulates [Inflammatory pathways] (PMID 27621596)
- STIM1 stimulates SOCE (SARAF)
- STIM1 stimulates ORAI1
- ORAI1 stimulates SOCE (SARAF)
- TNF stimulates NFkB (NFKB1)
- IL6 stimulates NFkB (NFKB1)
- (CASQ 1 (CASQ1), TRDN) binds Ca²⁺
- (CASQ 1 (CASQ1), TRDN) binds RYR1
- Ca²⁺ modifies (IP3R2 (ITPR2), IP3R3 (ITPR3), IP3R1 (ITPR1))
- (IP3R2 (ITPR2), IP3R3 (ITPR3), IP3R1 (ITPR1)) => [Ca²⁺]mito [mitochondria]
- (IP3R2 (ITPR2), IP3R3 (ITPR3), IP3R1 (ITPR1)) -> Ca²⁺
- (IP3R2 (ITPR2), IP3R3 (ITPR3), IP3R1 (ITPR1)) -| [Mitophagy]
- (IP3R2 (ITPR2), IP3R3 (ITPR3), IP3R1 (ITPR1)) stimulates PPIF:VDAC1:ADT2 (SLC25A5) complex
- Ca²⁺ stimulates CAMK2D
- CAMK2D stimulates (AMPK1 (PRKAA1), AMPK2 (PRKAA2))
- (AMPK1 (PRKAA1), AMPK2 (PRKAA2)) -| [Muscular regeneration]
- [Mitophagy] stimulates [Inflammatory pathway] (PMID 34357020)
- (Cl⁻, H₂O₂) => HOCl (catalysed by MPO [vesicle])
- HOCl -> HOCl
- HOCl stimulates [Oxidative stress]
- DMD (+mutations) stimulates FKBP1A
- FKBP1A -| RYR1
- [Parkin pathway] stimulates [Mitophagy]
- (CACNA1F, CACNA1S, CACNB2, CACNB1, CACNA2D1, CACNG1) stimulates RYR1
- Ang 2 stimulates ROS
- Ang 2 stimulates AGTR1
- AGTR1 stimulates (SMAD2, SMAD3)
- AGTR1 stimulates NOX4
- AGTR1 stimulates [RAS-MAPK pathway]
- (SMAD2, SMAD3) stimulates SMAD4:SMAD2:SMAD3 complex
- (SMAD2, SMAD3) stimulates [RAS-MAPK pathway]
- SMAD4:SMAD2:SMAD3 complex stimulates Fibro-adipogenic progenitors (PMID 31865646)
- SMAD4:SMAD2:SMAD3 complex stimulates SERPINE1 [nucleus]
- SMAD4:SMAD2:SMAD3 complex stimulates SCX [nucleus]
- SERPINE1 [nucleus] -| PLAU [nucleus]
- SERPINE1 [nucleus] stimulates (Fibronectin, Collagen)
- PLAU [nucleus] -| [Fibrosis]
- (Fibronectin, Collagen) stimulates [Fibrosis]
- SCX [nucleus] stimulates (Fibronectin, Collagen)
- [RAS-MAPK pathway] stimulates (MMP2, MMP9)
- (MMP2, MMP9) stimulates (Fibronectin, Collagen)
- NOX4 stimulates ROS
- ROS stimulates TGFB1 (PMID 36278481)
- TGFB1 stimulates (IL6, IL1B, TNF)
- TGFB1 stimulates TGFBR2:TGFBR1 complex
- TGFB1 -| [Inflammatory response]
- TGFB1 stimulates Fibroblast activation
- TGFB1 stimulates CTGF (CCN2)
- (IL6, IL1B, TNF) stimulates [Inflammatory pathway]
- TGFBR2:TGFBR1 complex stimulates (SMAD2, SMAD3)
- TGFBR2:TGFBR1 complex stimulates [RAS-MAPK pathway]
- Fibroblast activation stimulates (Fibronectin, Collagen)
- CTGF (CCN2) stimulates Fibroblast activation
- GLI1 [nucleus] stimulates Fibro-adipogenic progenitors
- GLI1 [nucleus] stimulates (Fibronectin, Collagen)
- Ca²⁺ => Ca²⁺
- Ca²⁺ -> Ca²⁺
- Na⁺ -> Na⁺
- OPN (SPP1) stimulates TGFB1
- FGG:FGB:FGA complex stimulates Macrophage
- Macrophage stimulates (MMP2, MMP9)
- Macrophage stimulates TGFB1

Also drawn, without a connecting line: (TRPC3, TRPC1, TRPC6); NE (ELANE) [vesicle]; Sodium regulators

Members (75): CASP9, VDAC1, PPIF, ITPR2, RYR1, ITPR3, CYBB, PLA2G2A, MMP2, SARAF, TOMM20, GLI1, MCU, ITPR1, DMD, PRG3, ATP2A1, GP2, TNNI1, CAPN3, TGFB1, MCUB, SLC25A5, MMP9, SIGMAR1, SPP1, HSPA9, TGFBR2, TGFBR1, SMAD4, SMAD2, SMAD3, SERPINE1, SCX, PLAU, IL6, IL1B, NOX4, CCN2, TNF, AGTR1, DTNA, SNTB1, SGCA, SSPN, DAG1, STIM1, ORAI1, CACNA1F, CACNA1S, CACNB2, CACNB1, CACNA2D1, CACNG1, FKBP1A, SLN, IL1A, IL10, NFKB1, NFKBIA, PLA2G4A, TRPC3, TRPC1, TRPC6, CASQ1, TRDN, CAMK2D, PRKAA1, PRKAA2, ELANE, NOS2, MPO, FGG, FGB, FGA

Compounds: Lactate, [Ca²⁺]mito, Ca²⁺, ROS, ATP, Fibronectin, Collagen, Ang 2, Platelet-activating factor, Leukotrienes, Prostaglandins, Na⁺, Cl⁻, NO, H₂O₂, HOCl, L-Arginine

Linked pathways: Oxidative stress; Unfolded protein response; Fibroblast differentiation; Necrosis; Fibrosis; Apoptosis; Parkin pathway; Mitophagy; Proteasome degradation; Digestion of cell membrane; Muscle contraction; Inflammatory pathway; Inflammatory response; RAS-MAPK pathway; mTOR; Muscular regeneration; SOCE; Phospholipid membrane digestion; Inflammatory pathways; Autophagy
Diagram labels: Disassembled Dystrophin-associated glycoprotein complex (DAPC); Legend; Conversion; Inefficient myofiber repair; Stimulation; Muscle cell; Impaired muscle contraction; Modification; Inhibition; Catalysis; Inflammatory pathway; Sarcoplasmic reticulum; M2 macrophage; M1 macrophage; MAMs; Mitochondria; Neutrophil; mPTP; Mitochondrial dysfunction; L-type calcium channel (LTCC); Nucleus; Fibrinogen; Fibrosis pathway
Notes on components:
- CASP9: "Caspase 9" originally
- PPIF: "CyP-D" originally
- PLA2G2A: "Phospholipase A2" originally
- TOMM20: "TOM" originally
- GLI1: "GL1" originally
- TNNI1: "Troponin" originally
- CAPN3: "Calpain-3" originally
- SIGMAR1: "Sig-1R" originally
- SERPINE1: Also known as plasminogen activator inhibitor-1 PAI-1
- PLAU: Also known as Urokinase-type plasminogen inhibitor (uPA)
- Ang 2: "angiotensin 2 (Ang 2)" Peptide hormone; "Asp-Arg-Val-Tyr-Ile-His-Pro-Phe Angiotensin I is converted to angiotensin II (AII) through removal of two C-terminal residues by the enzyme angiotensin-converting enzyme (ACE), primarily through ACE within the lung (but also present in endothelial cells, kidney epithelial cells, and the brain). Angiotensin II acts on the central nervous system to increase vasopressin production, and also acts on venous and arterial smooth muscle to cause vasoconstriction. Angiotensin II also increases aldosterone secretion; it therefore acts as an endocrine, autocrine/paracrine, and intracrine hormone." Source: "https://en.wikipedia.org/wiki/Angiotensin#Angiotensin_II"
- IL6: In DMD, IL-6 is upregulated due to recurrent activation of the M1 macrophages by DAMPs. When upregulated for prolonged periods of time, the IL-6 will cause chronic inflammation and also reduce the population of the satellite cells that are needed for muscle regeneration.
- DTNA: "Dystrobrevin alpha" originally
- SNTB1: "Syntrophin beta-1" originally
- SGCA: "alpha sarcoglycan" originally
- SSPN: "Sarcospan" originally
- DMD: "Dystrophin" originally
- DAG1: "Dystroglycan 1" originally
- CACNA1F: Voltage-dependent L-type calcium channel subunit alpha-1F
- CACNA1S: Voltage-dependent L-type calcium channel subunit alpha-1S
- CACNB2: Voltage-dependent L-type calcium channel subunit beta-2
- CACNB1: Voltage-dependent L-type calcium channel subunit beta-1. Only isoform 2 is present in skeletal muscles
- CACNA2D1: Voltage-dependent calcium channel subunit alpha-2/delta-1. Only isoform 1 is found in the skeletal muscles
- CACNG1: Voltage-dependent calcium channel subunit gamma-1
- FKBP1A: "Calstabin-1" originally. Often, there is Ca²⁺ leakage from the RyRs in the SR, but this process is limited by calstabin-1. Calstabin-1 is a protein which has a high affinity for RyR, stimulated by the dystrophin. However, due to DMD mutations and thus reduction of dystrophin, the Calstabin-1 no longer binds with such a high affinity to the RyR, thus not blocking the calcium leakage
- SLN: "Sarcolipin" originally
- NFKBIA: "IκBα" in original source
- CAPN3: "Calpain-3" in original source
- Leukotrienes: When leukocytes degrade phospholipid cell membranes, they also break down a type of phospholipid present called arachidonic acid. Break down of this arachidonic acid leads to the release of leukotrines, of which there are a wide variety. It is not yet known which exact leukotrine(s) play a role in the DMD pathophysiology, hence the use of the term "leukotrine" as a whole. Reference: Cuzzo B, Lappin SL. Physiology, Leukotrienes. [Updated 2022 Aug 22]. In: StatPearls [Internet]. Treasure Island (FL): StatPearls Publishing; 2022 Jan-. Available from: https://www.ncbi.nlm.nih.gov/books/NBK526114/
- Prostaglandins: Prostaglandins are released when phospholipid membranes are broken down. Although hundreds of prostaglandins exist which can influence the inflammatory pathways, no specific ones were highlighted with regards to the DMD pathophysiology
- PLA2G4A: "Phospholipase A2" in original source
- ROS: There are three primary reactive oxygen species (ROS) which are prevalent within the mitochondria, including the superoxide anions (O2-), the hydroxyl radicals (OH-) and the hydrogen peroxide (H₂O₂). These three, and possibly more, likely play a role in the DMD pathophysiology, however the exact type of ROS was not mentioned in the papers searched, thus the term ROS is used broadly here
- [Inflammatory pathways]: Although the immune response functions to heal cells and tissues after damage, often when there is chronic inflammation (as is the case in DMD), the immune cells and the cytokines they secrete end up having detrimental effects, such as promoting oxidative stress, autophagy and necrosis.
- TRPC3: Short transient receptor potential channel 3
- TRPC1: Short transient receptor potential channel 1
- TRPC6: Short transient receptor potential channel 6
- Sodium regulators: The increased permeability can also induce Na influx to the cells, allongside Ca influx. THe cells prioritize the efflux of Na, indusing further Ca influx
- TRDN: "Triadin" originally
- CAMK2D: "CaMK2" originally
- NE (ELANE): Neutrophil elastase (NE) is a type of serine protease which promotes the formation of neutrophil extracellular traps (NETs), which themselves function to trap invading microbes but also cuase tissue damage as collateral. Although possibly playing a role in the pathophysiology of DMD, it is not yet confirmed if NETs contribute to the muscle damage
- HOCl: Hypochlorous acid (HOCl) is a type of reactive oxygen species which is produced within neutrophils, and can enter the muscle tissue where it promotes oxidative stress
- NOS2: "iNOS" in original source
- MPO: Myeloperoxidase (MPO) is a potent enzyme which catalyses the production of hypochlorous acid (HOCl) when hydrogen peroxide (H₂O₂) and chloride ions (Cl-) are present within the neutrophil.
Literature for components:
- Lactate: PMID 14617293
- RYR1: PMID 34884796
- [Fibroblast differentiation]: PMID 31865646
- NOX2 (CYBB): PMID 33897454
- PLA2G2A: PMID 7633184
- SOCE (SARAF): PMID 23426965
- GLI1: PMID 31865646
- IP3R1 (ITPR1): PMID 33569379
- SERCA1 (ATP2A1): PMID 33822956
- TNNI1: PMID 21130639
- DMD (+ mutation): PMID 34681707
- TGFB1: PMID 34680483, 31108916
- [Muscle contraction]: PMID 21130639
- [Inflammatory pathway]: PMID 24127541
- OPN (SPP1): PMID 31108916
- SERPINE1: PMID 24877152, 15841310
- SCX: PMID 31108916
- PLAU: PMID 24877152
- Ang 2: PMID 24877152
- [RAS-MAPK pathway]: PMID 24877152, 33396334
- IL6: PMID 34680483
- IL1B: PMID 34680483
- SMAD2: PMID 24877152
- SMAD3: PMID 24877152
- NOX4: PMID 36278481
- CTGF (CCN2): PMID 28413459
- TNF: PMID 34680483
- AGTR1: PMID 24877152
- ORAI1: PMID 26088163, 27621596, 33897454
- [mTOR]: PMID 20826549
- [Muscular regeneration]: PMID 20826549, 34680483
- DMD (+mutations): PMID 33897454, NA
- FKBP1A: PMID 26088163
- SLN: PMID 35044855
- IL1A: PMID 34680483
- IL10: PMID 34680483
- NFkB (NFKB1): PMID 27621596
- NFKBIA: PMID 27621596
- [SOCE]: PMID NA, 33897454
- CAPN3: PMID 26088163, 27621596, 33897454
- [Phospholipid membrane digestion]: PMID 33897454
- TGFB1: PMID 34680483
- PLA2G4A: PMID 33897454
- [Inflammatory pathways]: PMID 27621596, 33897454
- [Muscular regeneration]: PMID 34680483
- NFkB (NFKB1): PMID 26798425
- Sodium regulators: PMID 33897454
- Na⁺: PMID 33897454
- Ca²⁺: PMID 33897454
- [Fibrosis]: PMID 25103971
- TRDN: PMID 19451205
- CAMK2D: PMID 20826549, 33897454
- [Oxidative stress]: PMID 34680483
- [Necrosis]: PMID 34680483
- NO: PMID 34680483
- NE (ELANE): PMID 34680483
- HOCl: PMID 34680483
- NOS2: PMID 34680483
- MPO: PMID 34680483
References:
- Tauffenberger A et al. (2019) Lactate and pyruvate promote oxidative stress resistance through hormetic ROS signaling. Cell Death Dis. PMID 31506428
- Knollmann BC (2009) New roles of calsequestrin andtriadin in cardiac muscle. J Physiol. PMID 19451205
- Trabold O et al. (2003) Lactate and oxygen constitute a fundamental regulatory mechanism in wound healing. Wound Repair Regen. PMID 14617293
- Klingler W et al. (2012) The role of fibrosis in Duchenne muscular dystrophy. Acta Myol. PMID 23620650
- Burr AR et al. (2015) Genetic evidence in the mouse solidifies the calcium hypothesis of myofiber death in muscular dystrophy. Cell Death Differ. PMID 26088163
- Miyatake S et al. (2016) Anti-inflammatory drugs for Duchenne muscular dystrophy: focus on skeletal muscle-releasing factors. Drug Des Devel Ther. PMID 27621596
- Nagamine Y et al. (2005) Transcriptional and posttranscriptional regulation of the plasminogen activator system. Thromb Haemost. PMID 15841310
- Ismaeel A et al. (2019) Role of Transforming Growth Factor-β in Skeletal Muscle Fibrosis: A Review. Int J Mol Sci. PMID 31108916
- Moratal C et al. (2019) Control of Muscle Fibro-Adipogenic Progenitors by Myogenic Lineage is Altered in Aging and Duchenne Muscular Dystrophy. Cell Physiol Biochem. PMID 31865646
- Lindahl M et al. (1995) Phospholipase A2 activity in dystrophinopathies. Neuromuscul Disord. PMID 7633184
- Hammers DW (2022) NOX4 inhibition promotes the remodeling of dystrophic muscle. JCI Insight. PMID 36278481
- Shkrob MA et al. (2012) Pathways Disturbed in Duchenne Muscular Dystrophy Doi: 10.2174/978160805437411201010104. PMID NA
- Song Y et al. (2017) Expression levels of TGF-β1 and CTGF are associated with the severity of Duchenne muscular dystrophy. Exp Ther Med. PMID 28413459
- Shkrob MA et al. (2012) Pathways Disturbed in Duchenne Muscular Dystrophy From Knowledge Networks to Biological Models. PMID NA
- Harisseh R et al. (2013) Involvement of TRPV2 and SOCE in calcium influx disorder in DMD primary human myotubes with a specific contribution of α1-syntrophin and PLC/PKC in SOCE regulation. Am J Physiol Cell Physiol. PMID 23426965
- Dalkilic I et al. (2003) Muscular dystrophies: genes to pathogenesis. Curr Opin Genet Dev. PMID 12787784
- Reid AL et al. (2021) The Interplay of Mitophagy and Inflammation in Duchenne Muscular Dystrophy. Life (Basel). PMID 34357020
- Driscoll KE (1994) Macrophage inflammatory proteins: biology and role in pulmonary inflammation. Exp Lung Res. PMID 7882902
- Choi MH et al. (2016) Oxidative Stress-Mediated Skeletal Muscle Degeneration: Molecules, Mechanisms, and Therapies. Oxid Med Cell Longev. PMID 26798425
- Dubinin MV et al. (2020) Transport of Ca(2+) and Ca(2+)-dependent permeability transition in heart mitochondria in the early stages of Duchenne muscular dystrophy. Biochim Biophys Acta Bioenerg. PMID 32569663
- Tulangekar A et al. (2021) Inflammation in Duchenne Muscular Dystrophy-Exploring the Role of Neutrophils in Muscle Damage and Regeneration. Biomedicines. PMID 34680483
- Lugrin J et al. (2014) The role of oxidative stress during inflammatory processes. Biol Chem. PMID 24127541
- Chen X et al. (2009) Role of matrix metalloproteinases in skeletal muscle: migration, differentiation, regeneration and fibrosis. Cell Adh Migr. PMID 19667757
- Chambers PJ et al. (2022) Role of SERCA and sarcolipin in adaptive muscle remodeling. Am J Physiol Cell Physiol. PMID 35044855
- Angebault C et al. (2020) Metformin Reverses the Enhanced Myocardial SR/ER-Mitochondria Interaction and Impaired Complex I-Driven Respiration in Dystrophin-Deficient Mice. Front Cell Dev Biol. PMID 33569379
- Kharraz Y et al. (2014) Understanding the process of fibrosis in Duchenne muscular dystrophy. Biomed Res Int. PMID 24877152
- Zabłocka B et al. (2021) Disrupted Calcium Homeostasis in Duchenne Muscular Dystrophy: A Common Mechanism behind Diverse Consequences. Int J Mol Sci. PMID 34681707
- Mareedu S et al. (2021) Abnormal Calcium Handling in Duchenne Muscular Dystrophy: Mechanisms and Potential Therapies. Front Physiol. PMID 33897454
- Meyer P et al. (2021) Skeletal Ryanodine Receptors Are Involved in Impaired Myogenic Differentiation in Duchenne Muscular Dystrophy Patients. Int J Mol Sci. PMID 34884796
- Shkrob MA et al. (2012) Pathways Disturbed in Duchenne Muscular Dystrophy 10.2174/978160805437411201010104. PMID NA
- Kasza KE et al. (2011) Dynamics and regulation of contractile actin-myosin networks in morphogenesis. Curr Opin Cell Biol. PMID 21130639
- Lacourpaille L et al. (2014) New insights on contraction efficiency in patients with Duchenne muscular dystrophy. J Appl Physiol (1985). PMID 25103971
- Nogami K et al. (2021) Pharmacological activation of SERCA ameliorates dystrophic phenotypes in dystrophin-deficient mdx mice. Hum Mol Genet. PMID 33822956
- Blake DJ et al. (2002) Function and genetics of dystrophin and dystrophin-related proteins in muscle. Physiol Rev. PMID 11917091
- Harr MW et al. (2010) Apoptosis and autophagy: decoding calcium signals that mediate life or death. Cold Spring Harb Perspect Biol. PMID 20826549
- Budzinska M et al. (2021) The role of mitochondria in Duchenne muscular dystrophy. J Physiol Pharmacol. PMID 34374652
- Björn C Knollmann (2009) New roles of calsequestrin and triadin in cardiac muscle . PMID 19451205
- Rodriguez-Gonzalez M et al. (2020) Role of the Renin-Angiotensin-Aldosterone System in Dystrophin-Deficient Cardiomyopathy. Int J Mol Sci. PMID 33396334